Cobalt
Carassius auratus, Comparative Toxicogenomics Database, MeSH D003035

Cobalt results in decreased activity of protein:
- CAT (PMID 21777937)
